The Pore-forming Gasdermin (Gasdermin) Family (TC 1.C.123)
==========================================================

Transporter Classification Database family. Class 1: Channels/Pores; subclass 1.C: Pore-Forming Toxins (Proteins and Peptides). 18 transport systems.

1.C.123.1.1  Pore-forming Gasdermin D (Gasdermin-A3, GSDMD, DFNA5L, GSDMDC1, FKSG10) of 484 aas (Ding et al. 2016). GSDMD is activated by inflammasome-activated caspases-1/-4/-5/-11 as well as a caspase-8-mediated pathway during Yersinia infection. These caspases cleave GSDMD to release its functional N-terminal fragment (GSDMD-NT) from its auto-inhibitory C-terminal fragment (GSDMD-CT). GSDMD-NTs bind to acid lipids in mammalian cell membranes and bacterial membranes, oligomerize, and insert into the membranes to form large transmembrane pores. Consequently, cellular contents including inflammatory cytokines are released (e.g., IL-1β), and cells can undergo pyroptosis, a highly inflammatory form of cell death (Xia et al. 2019; Muendlein et al. 2020). As organelles of the innate immune system, inflammasomes activate caspase-1 and other inflammatory caspases that cleave gasdermin D. Caspase-1 also cleaves inactive precursors of the interleukin (IL)-1 family to generate mature cytokines such as IL-1beta and IL-18. Cleaved GSDMD forms transmembrane pores to enable the release of IL-1 and to drive cell lysis through pyroptosis. Cryo-EM structures of the pore and the prepore reveal the different conformations of the two states, as well as membrane-binding elements including a hydrophobic anchor and three positively charged patches. The pore conduit is predominantly negatively charged, but IL-1 precursors have an acidic domain that is proteolytically removed by caspase-1. When permeabilized, unlysed liposomes release positively charged and neutral cargoes faster than negatively charged cargoes of similar sizes, and the pores favor the passage of IL-1beta and IL-18 over that of their precursors (Xia et al. 2021). Gasdermin-A3 oligomers assemble on the membrane surface where they remain attached and mobile. Once inserted into the membrane it grows variable oligomeric stoichiometries and shapes, each able to open transmembrane pores. Molecular dynamics simulations resolved how the membrane-inserted amphiphilic beta-hairpins and the structurally adapting hydrophilic head domains stabilize variable oligomeric conformations and open the pore. Without a vertical collapse, gasdermin pore formation propagates along a set of multiple parallel but connected reaction pathways to ensure a robust cellular response (Mari et al. 2022). Gasdermin D (GSDMD) is the common effector for cytokine secretion and pyroptosis downstream of inflammasome activation by forming large transmembrane pores upon cleavage by inflammatory caspases. Du et al. 2023 reported that GSDMD cleavage is not sufficient for its pore formation; GSDMD must be lipidated by S-palmitoylation at Cys191 upon inflammasome activation, and only palmitoylated GSDMD N-terminal domain (GSDMD-NT) is capable of membrane translocation and pore formation. Thus, GSDMD palmitoylation is induced by ROS and required for pore formation (Du et al. 2023). Brain endothelial GSDMD activation mediates inflammatory BBB breakdown (Wei et al. 2024).
Example: Gasdermin D or A3 of Homo sapiens
Substrates: orobol
Protein: GSDMD (P57764) - Gasdermin-D - Homo sapiens (Human) - Cell membrane
Structures: 5NH1, 5WQT, 6AO4, 6KMZ, 6KN0, 6N9O

1.C.123.1.2  Gasdermin A of 445 aas. Gasdermins A and B may be involved in asthma (Zihlif et al. 2016). Induction in the epidermis leads to skin inflammation (Lin et al. 2015). Roles of multiple charged residues in membrane insertion of gasdermin-A3 have been identified (Korn and Pluhackova 2022).
Example: Gasdermin A of Homo sapiens
Substrates: orobol
Protein: GSDMA (Q96QA5) - Gasdermin-A - Homo sapiens (Human) - Cytoplasm

1.C.123.1.3  Gasdermin B of 411 aas. Promotes invasioin and metastasis in breast cancer (Hergueta-Redondo et al. 2014).
Example: Gaseremin B of Homo sapiens
Substrates: orobol
Protein: GSDMB (Q8TAX9) - Gasdermin-B - Homo sapiens (Human) - Cytoplasm
Structures: 5TIB, 5TJ2, 5TJ4

1.C.123.1.4  Gasdermin C of 508 aas. The N-terminal moiety promotes pyroptosis. It may be acting by homooligomerizing within the membrane and forming pores (Ding et al. 2016). Pyroptosis and its role in central nervous system diseases have been reviewed (Hu et al. 2021).
Example: Gasdermin C of Homo sapiens
Protein: GSDMC (Q9BYG8) - Gasdermin-C - Homo sapiens (Human) - Cytoplasm

1.C.123.1.5  Non-syndromic hearing impairment protein 5, DFNA5, (Gasdermin E precursor; GSDME, ICERE1) of 496 aas. After cleavage by CASP3, it moves to the plasma membrane, homooligomerizes within the membrane and forms pores of 10-15 nanometers (nm) of inner diameter, triggering pyroptosis (Wang et al. 2017, Zhang et al. 2020). It plays a role in hearing loss and the TP53-regulated cellular response to DNA damage, probably by cooperating with TP53 (Masuda et al. 2006; Kim et al. 2008; Op de Beeck et al. 2011). The N-terminal moiety promotes pyroptosis (inflamatory cell death) and exhibits bactericidal activity (Ding et al. 2016).
Example: DFNA5 of Homo sapiens
Substrates: orobol
Protein: GSDME (O60443) - Gasdermin-E - Homo sapiens (Human) - Cytoplasm

1.C.123.1.6  DNFB59 protein of 361 aas.
Example: DNFB59 protein of Danio rerio (Zebrafish) (Brachydanio rerio)
Substrates: orobol
Protein: F8W4T7 - Uncharacterized protein - Danio rerio (Zebrafish)

1.C.123.1.7  Pejvakin (DFNB59; PJVK) of 357 aas. It is a constituent of the afferent auditory pathway, causing DFNB59 auditory neuropathy (Delmaghani et al. 2006), autosomal recessive nosyndromic hearing impairment (Collin et al. 2007). It is also called the diaphanous homologue 3 (DIAPH3).
Example: Pejvakin of Homo sapiens
Substrates: orobol
Protein: PJVK (Q0ZLH3) - Pejvakin - Homo sapiens (Human) - 1 TMS

1.C.123.1.8  Gasdermin family protein of 252 aas and 1 or 2 central TMSs. The 3-D structure is known (7N52_A-D). Bacterial gasdermins are activated by caspase-like proteases, oligomerize into large membrane pores, and defend against pathogenic bacteriophage (Johnson et al. 2022). They mediate an ancient mechanism of prokaryotic cell death (Johnson et al. 2022).
Example: Gasdermin protein of Salmonella enterica subsp. enterica serovar Typhi (Salmonella typhi)
Substrates: molecule
Protein: CHK16680 - CHK16680.1 Gasdermin family - Salmonella enterica subsp. enterica serovar Typhi

1.C.123.1.9  Gasdermin Eb of 472 aas and 1 or 2 TMSs.
Example: Gasdermin Eb of Danio rerio (zebrafish)
Substrates: molecule
Protein: NP_001001947.1 - Danio rerio

1.C.123.1.10  Pajvakin (Gasdermin homologue) of 247 aas with 8 or 9 short peaks of hydrophobicity.
Example: Pejvakin (Gasdermin homolog) of Exaiptasia diaphana
Protein: KXJ08769 - KXJ08769.1 Pejvakin - Exaiptasia diaphana

1.C.123.1.11  Uncharacterized protein of 472 aas
Example: UP of Nematostella vectensis (starlet sea anemone)
Protein: XP_001622420.1 - uncharacterized protein LOC5501071 - Nematostella vectensis

1.C.123.2.1  Uncharacterized protein of 285 aas with one TMS between residues 70 and 90.
Example: UP of Fusarium solani-melongenae
Substrates: molecule
Protein: UPK95689.1 - hypothetical protein LCI18_006624 - Fusarium solani-melongenae - 1 TMS

1.C.123.2.2  Uncharacterized protein of 336 aas and 1 TMS between residues 70 and 90.
Example: UP of Lasiodiplodia theobromae
Substrates: molecule
Protein: KAB2572620.1 - hypothetical protein DBV05_g8702 - Lasiodiplodia theobromae - 1 TMS

1.C.123.2.3  Uncharacterized protein of 267 aas and probably 0 TMSs.
Example: UP of Trichoderma atroviride
Substrates: molecule
Protein: XP_013944430.1 - hypothetical protein TRIATDRAFT_43383 - Trichoderma atroviride IMI 206040

1.C.123.2.4  Uncharacterized protein of 261 aas and possibly 4 TMSs, one N-terminal, one at residue 70, one at residue 130, and one at residue 170.
Example: UP of Acephala macrosclerotiorum
Protein: KAF8855674.1 - hypothetical protein BDZ45DRAFT_676071 - Acephala macrosclerotiorum

1.C.123.3.1  Uncharacterized protein of 323 aas and 4 regions of hydrophobicity that might be TMSs.
Example: UP of Ceratodon purpureus
Substrates: molecule
Protein: KAG0555091.1 - hypothetical protein KC19_12G143400 - Ceratodon purpureus

1.C.123.3.2  Uncharacterized protein of 319 aas and 1 N-terminal TMS.
Example: UP of Sphagnum fallax
Substrates: molecule
Protein: KAH8947913.1 - hypothetical protein BDL97_11G069000 - Sphagnum fallax

1.C.123.3.3  Uncharacterized protein of 314 aas and an N-terminal TMS plus several possible TMSs.
Example: UP of Ceratodon purpureus
Protein: KAG0600444.1 - hypothetical protein M758_11G034900 - Ceratodon purpureus